# fapR regulon

Organism: Bacillus subtilis 168
Source: CoryneRegNet 7

Targets (4):
- fabHB (BSU_10170), beta-ketoacyl-acyl carrier protein synthase III 2: site TATCTACACTTCTCTTTTTTTGTAAAAAACCTTCTTTTTAGTACCAGATACTAATATCTAGT, experimental (DBTBS), PMID 12737802
Operon starting at BSU_11330
  - fabHA (BSU_11330), beta-ketoacyl-acyl carrier protein synthase III 1: site AATATATTGCCATGTGAAAAAAAATAGGATAGAATTAGTACCTGATACTAATAA, experimental (DBTBS), PMID 12737802
- fabI (BSU_11720), enoyl-acyl carrier protein reductase: site GCGTTTGCTACGGTATGCGCTTTTCATCTGGACAAGGTTATGATATGATAGGAATTAAGAT, experimental (DBTBS), PMID 12737802
Operon starting at BSU_15880
  - fapR (BSU_15880), transcription factor controlling fatty acid and phospholipid metabolism (FapR-malonyl-Coa): site ATCGTTGCATTCCAATCTATGAAATTATATACTACTATTAGTACCTAGTCTTAATTGTCCGGA, experimental (DBTBS), PMID 12737802, 16932747

Regulator gene: BSU_15880, transcription factor controlling fatty acid and phospholipid metabolism (FapR-malonyl-Coa)
